Ortholog: 2-C-methyl-D-erythritol 4-phosphate cytidylyltransferase / 2-C-methyl-D-erythritol 2,4-cyclodiphosphate synthase
KEGG ortholog K12506
Symbol: ispDF
EC: 2.7.7.60, 4.6.1.12

[Reactions catalysed]
- 2-C-Methyl-D-erythritol 4-phosphate + CTP <=> 4-(Cytidine 5'-diphospho)-2-C-methyl-D-erythritol + Diphosphate (R05633)
- 2-Phospho-4-(cytidine 5'-diphospho)-2-C-methyl-D-erythritol <=> 2-C-Methyl-D-erythritol 2,4-cyclodiphosphate + CMP (R05637)

[Pathways]
- Terpenoid backbone biosynthesis (map00900)
- Metabolic pathways (map01100)
- Biosynthesis of secondary metabolites (map01110)

[Modules]
- C5 isoprenoid biosynthesis, non-mevalonate pathway (M00096)

[Functional classification]
- Enzymes > 2. Transferases > 2.7  Transferring phosphorus-containing groups > 2.7.7  Nucleotidyltransferases > 2.7.7.60  2-C-methyl-D-erythritol 4-phosphate cytidylyltransferase
- Enzymes > 4. Lyases > 4.6  Phosphorus-oxygen lyases > 4.6.1  Phosphorus-oxygen lyases (only sub-subclass identified to date) > 4.6.1.12  2-C-methyl-D-erythritol 2,4-cyclodiphosphate synthase

[Cross-references]
- COG: COG1211 COG0245
- GO: 0008699 0008685

[References]
- Gabrielsen M et al. Biosynthesis of isoprenoids: a bifunctional IspDF enzyme from Campylobacter jejuni. Eur J Biochem 271:3028-35 (2004) doi:10.1111/j.1432-1033.2004.04234.x
